# HDAC1
Type: protein
Organism: Homo sapiens
Identifier: Q13547
Protein name: Histone deacetylase 1

Curated causal relations that act on it:
- BCL3 (B-cell lymphoma 3 protein) up-regulates HDAC1 by binding.
  Evidence (PMID 15469820; Homo sapiens): We show that bcl-3 is a substrate for the protein kinase gsk3 and that gsk3-mediated bcl-3 phosphorylation, which is inhibited by akt activation, targets its degradation through the proteasome pathway. This phosphorylation modulates its association with hdac1, -3, and -6
- BCOR (BCL-6 corepressor) up-regulates the activity of HDAC1 by binding.
  Evidence (PMID 10898795; Homo sapiens, HEK-293 cell): BCoR can interact w Because HDACs appear to be involved in repression by an increasing number of transcriptional repressors, we tested whether BCoR can associate with HDACs. BCoR can interact with HDAC1, HDAC3, and HDAC-B/5 more strongly than with HDAC-A/4, HDAC-C, HDAC-D, and HDAC-E.
- DDX5 (Probable ATP-dependent RNA helicase DDX5) up-regulates HDAC1 by binding.
  Evidence (PMID 17369852; Homo sapiens): Wt p68 co-immunoprecipitates efficiently with hdac1, the k53r p68 does not / sumoylation is important for the interaction of p68 with hdac1 and for transcriptional repression by p68
- E2F1 (Transcription factor E2F1) up-regulates HDAC1 by binding.
  Evidence (PMID 23213415; Homo sapiens): Furthermore, smad7 caused hdac-1 bind to e2f-1 to form a ternary complex on chromosomal dna containing an e2f-binding motif and leading to repression in the activity of the e2f target genes
- HDAC3 (Histone deacetylase 3) up-regulates HDAC1 by binding; target in SMAD7/HDAC1/E2F-1.
  Evidence (PMID 23213415; Homo sapiens): Furthermore, smad7 caused hdac-1 bind to e2f-1 to form a ternary complex on chromosomal dna containing an e2f-binding motif and leading to repression in the activity of the e2f target genes.
- NR3C1 (Glucocorticoid receptor) up-regulates HDAC1 by binding.
  Evidence (PMID 18762022; Rattus norvegicus): The GR directly interferes with Hes1 promoter activity, triggering the recruitment of histone deacetylase (HDAC) activities to the Hes1 gene
- NUP98-HOXA9 (fusion protein) up-regulates the activity of HDAC1 by binding.
  Evidence (PMID 28630438; Homo sapiens, HEK-293 cell): NUP98-HOXA9 has an activator-repressor role in transcriptional regulation driven by p300 and HDAC1 interactions. The chromosomal translocation t(7;11)(p15, p15), encoding the fusion protein NUP98-HOXA9 (NHA9), is a rare poor risk cytogenetic event in AML associated with a particularly poor prognosis.In summary, NHA9 deregulates the expression of key leukemic genes, including MEIS1-HOXA9-PBX3 complex, through the enhancer binding and the direct interaction of the fusion protein with HDAC and p300 transcriptional regulators.
- SMARCAD1 (SWI/SNF-related matrix-associated actin-dependent regulator of chromatin subfamily A containing DEAD/H box 1) up-regulates the activity of HDAC1 by binding.
  Evidence (PMID 21549307; Homo sapiens; 1): SMARCAD1 interacts with HDAC1 and KAP1 and is required for their binding to heterochromatin
- TFAP4 (Transcription factor AP-4) up-regulates the activity of HDAC1 by binding.
  Evidence (PMID 19505873; Homo sapiens, HCT-116 cell): We also observed moderately increased recruitment of CTCF, HDAC1, and SP1 by the full-length AP-4 onto the WT DNA beads.
- ABL1 (Tyrosine-protein kinase ABL1) up-regulates the activity of HDAC1 by phosphorylation.
  Evidence (PMID 25561363; Homo sapiens): Despite the fact that HDAC1 was phosphorylated by co-expression with c-Abl, stabilization of HDAC1 by c-Abl was not affected by mutations in its sites phosphorylated by c-Abl. c-Abl induces stabilization of histone deacetylase 1 (HDAC1) in a kinase activity dependent manner.
- CSNK2A1 (Casein kinase II subunit alpha) up-regulates HDAC1 by phosphorylation at Ser423 (CEEEFSDsEEEGEGG), Ser421 (IACEEEFsDSEEEGE).
  Evidence (PMID 11602581; Homo sapiens): Human hdac1 protein was analyzed by ion trap mass spectrometry, and two phosphorylated serine residues, ser(421) and ser(423), were unambiguously identified. Loss of phosphorylation at ser(421) and ser(423) due to mutation to alanine or disruption of the casein kinase 2 consensus sequence directing phosphorylation reduced the enzymatic activity and complex formation of hdac1.
- CSNK2A2 (Casein kinase II subunit alpha') up-regulates the activity of HDAC1 by phosphorylation at Ser421 (IACEEEFsDSEEEGE), Ser423 (CEEEFSDsEEEGEGG).
  Evidence (PMID 11602581; Homo sapiens, JURKAT cell): Human HDAC1 protein was analyzed by ion trap mass spectrometry, and two phosphorylated serine residues, Ser(421) and Ser(423), were unambiguously identified. Loss of phosphorylation at Ser(421) and Ser(423) due to mutation to alanine or disruption of the casein kinase 2 consensus sequence directing phosphorylation reduced the enzymatic activity and complex formation of HDAC1.
- PBK (Lymphokine-activated killer T-cell-originated protein kinase) up-regulates the activity of HDAC1 by phosphorylation.
  Evidence (PMID 29896413; Homo sapiens): TOPK overexpression promotes HDAC1 and HDAC2 phosphorylation and Histone 3 and Histone 4 acetylation in BV2 cells. The results of in vitro studies further confirmed the effect of TOPK on HDAC activity by showing that TOPK overexpression significantly up-regulated p-HDAC1 and p-HDAC2, resulting in an increase in the acetylation of histones H3 and H4 in BV2 cells.
- TSHZ3 (Teashirt homolog 3) up-regulates the activity of HDAC1 by relocalization.
  Evidence (PMID 19343227; Homo sapiens, neuron): We carried out yeast two-hybrid studies with a PTB domain of FE65, focusing on those genes that might be involved in nuclear signaling, and identified and validated Teashirt proteins as FE65 interacting proteins in neurons. Using reporter systems, we observed that FE65 could simultaneously recruit SET, a component of the inhibitor of acetyl transferase, and Teashirt, which in turn recruited histone deacetylases, to produce a powerful gene-silencing complex.Endogenous HDAC1 was co-immunoprecipitated with FE65 when both FE65 and Teashirt3 were co-transfected (lane 4), but not when Teashirt3 or FE65 was omitted (lane 5 and 6), confirming that the association of HDAC1 with FE65 is dependent on, and mediated, by Teashirt3.
- NKX3-1 (Homeobox protein Nkx-3.1) down-regulates the activity of HDAC1 by binding.
  Evidence (PMID 16697957; Homo sapiens): NKX3.1 also binds HDAC1 and releases p53 from p53-MDM2-HDAC1 complex, promoting p53 acetylation and activity.
- (S)-N-Hydroxy-4-(3-methyl-2-phenylbutanamido)benzamide (chemical) down-regulates the activity of HDAC1 by chemical inhibition.
  Evidence (PMID 31908417; Homo sapiens, esophageal squamous cell carcinoma cell line): The present study aimed to detect HDAC1 expression in and around ESCC tissues and comprehensively assess the anti-ESCC effects of AR-42, a phenylbutyrate-derived pan-HDAC inhibitor with low nanomolar IC50s against HDACs including HDAC1. AR-42 developed by Chen et al is an orally bioavailable hydroxamate-tethered phenylbutyrate derivative with strong inhibitory activity against class I (HDAC 1, 2, 3 and 8) and class IIb (HDAC 6 and 10) HDACs.
- 3-[(dimethylamino)methyl]-N-[2-[4-[(hydroxyamino)-oxomethyl]phenoxy]ethyl]-2-benzofurancarboxamide (chemical) down-regulates HDAC1 by chemical inhibition.
  Evidence (Other; Homo sapiens; Selleck)
- 6-(1,3-dioxo-2-benzo[de]isoquinolinyl)-N-hydroxyhexanamide (chemical) down-regulates the activity of HDAC1 by chemical inhibition.
  Evidence (PMID 20139990; in vitro): Collaboratively, we synthesized and assembled a panel of structurally-diverse small-molecule HDACi 1, 2, 7-20 that comprise most of the relevant literature-reported tool compounds and pharmaceutically developed clinical candidates (Supplementary Fig 3). We next conducted a high-throughput, precise profiling of HDACi potency against all Class I and II enzymes, in a miniaturized dose-ranging format (Supplementary Table 1).
- CUDC-101 (chemical) down-regulates the activity of HDAC1 by chemical inhibition.
  Evidence (PMID 20143778; in vitro): By incorporating histone deacetylase (HDAC) inhibitory functionality into the pharmacophore of the epidermal growth factor receptor (EGFR) and human epidermal growth factor receptor 2 (HER2) inhibitors, we synthesized a novel series of compounds with potent, multiacting HDAC, EGFR, and HER2 inhibition and identified 7-(4-(3-ethynylphenylamino)-7-methoxyquinazolin-6-yloxy)-N-hydroxyheptanamide 8 (CUDC-101) as a drug candidate, which is now in clinical development. 8 displays potent in vitro inhibitory activity against HDAC, EGFR, and HER2 with an IC(50) of 4.4, 2.4, and 15.7 nM, respectively.
- CUDC-907 (chemical) down-regulates HDAC1 by chemical inhibition.
  Evidence (Other; Homo sapiens; Selleck)
- Dacinostat (chemical) down-regulates the activity of HDAC1 by chemical inhibition.
  Evidence (PMID 15171259; in vitro): We have developed a cinnamic hydroxamic class of histone deacetylase inhibitors of which a prototype was designated as NVP-LAQ824. NVP-LAQ824, inhibits histone deacetylase enzymatic activities in vitro and transcriptionally activated the p21 promoter in reporter gene assays.
- JWOGUUIOCYMBPV-GMFLJSBRSA-N (chemical) down-regulates the activity of HDAC1 by chemical inhibition.
  Evidence (PMID 20139990; in vitro): Collaboratively, we synthesized and assembled a panel of structurally-diverse small-molecule HDACi 1, 2, 7-20 that comprise most of the relevant literature-reported tool compounds and pharmaceutically developed clinical candidates (Supplementary Fig 3). We next conducted a high-throughput, precise profiling of HDACi potency against all Class I and II enzymes, in a miniaturized dose-ranging format (Supplementary Table 1).
- N-(2-aminophenyl)-4-[[[4-(3-pyridinyl)-2-pyrimidinyl]amino]methyl]benzamide (chemical) down-regulates the activity of HDAC1 by chemical inhibition.
  Evidence (PMID 17868033; in vitro): Our findings suggest that hydroxamic acid-derived compounds such as TSA, NVP-LAQ824, panobinostat, ITF2357, vorinostat and belinostat act as potent pan-HDAC isoform inhibitors. A notable observation was the similarity between belinostat and vorinostat in the biochemical isoform assays; both compounds exhibit similar EC50 values in all but the HDAC8 assay.
  Evidence (PMID 20139990; in vitro): Collaboratively, we synthesized and assembled a panel of structurally-diverse small-molecule HDACi 1, 2, 7-20 that comprise most of the relevant literature-reported tool compounds and pharmaceutically developed clinical candidates (Supplementary Fig 3). We next conducted a high-throughput, precise profiling of HDACi potency against all Class I and II enzymes, in a miniaturized dose-ranging format (Supplementary Table 1).
- N-(2-aminophenyl)-4-[[[4-(3-pyridinyl)-2-pyrimidinyl]amino]methyl]benzamide (chemical) down-regulates HDAC1 by chemical inhibition.
  Evidence (Other; Homo sapiens; Selleck)
- N-[4-[(hydroxyamino)-oxomethyl]phenyl]carbamic acid [6-(diethylaminomethyl)-2-naphthalenyl]methyl ester (chemical) down-regulates the activity of HDAC1 by chemical inhibition.
  Evidence (PMID 17868033; in vitro): Our findings suggest that hydroxamic acid-derived compounds such as TSA, NVP-LAQ824, panobinostat, ITF2357, vorinostat and belinostat act as potent pan-HDAC isoform inhibitors. A notable observation was the similarity between belinostat and vorinostat in the biochemical isoform assays; both compounds exhibit similar EC50 values in all but the HDAC8 assay.
  Evidence (PMID 20139990; in vitro): Collaboratively, we synthesized and assembled a panel of structurally-diverse small-molecule HDACi 1, 2, 7-20 that comprise most of the relevant literature-reported tool compounds and pharmaceutically developed clinical candidates (Supplementary Fig 3). We next conducted a high-throughput, precise profiling of HDACi potency against all Class I and II enzymes, in a miniaturized dose-ranging format (Supplementary Table 1).
- N-[4-[(hydroxyamino)-oxomethyl]phenyl]carbamic acid [6-(diethylaminomethyl)-2-naphthalenyl]methyl ester (chemical) down-regulates HDAC1 by chemical inhibition.
  Evidence (PMID 17891169; Homo sapiens): Hydroxamate derivatives are the most powerful category of hdaci, active on class i and ii hdac,especially on hdac1 and hdac2. In the study reported here, we described the anti-leukaemic properties of itf2357, a recently synthesized, orally active hydroxamate derivative.
- N-hydroxy-2-[4-[[(1-methyl-3-indolyl)methylamino]methyl]-1-piperidinyl]-5-pyrimidinecarboxamide (chemical) down-regulates HDAC1 by chemical inhibition.
  Evidence (Other; Homo sapiens; Selleck)
- N-hydroxy-3-[4-[[2-hydroxyethyl-[2-(1H-indol-3-yl)ethyl]amino]methyl]phenyl]-2-propenamide (chemical) down-regulates the activity of HDAC1 by chemical inhibition.
  Evidence (PMID 17868033; in vitro): Our findings suggest that hydroxamic acid-derived compounds such as TSA, NVP-LAQ824, panobinostat, ITF2357, vorinostat and belinostat act as potent pan-HDAC isoform inhibitors. A notable observation was the similarity between belinostat and vorinostat in the biochemical isoform assays; both compounds exhibit similar EC50 values in all but the HDAC8 assay.
  Evidence (PMID 20139990; in vitro): Collaboratively, we synthesized and assembled a panel of structurally-diverse small-molecule HDACi 1, 2, 7-20 that comprise most of the relevant literature-reported tool compounds and pharmaceutically developed clinical candidates (Supplementary Fig 3). We next conducted a high-throughput, precise profiling of HDACi potency against all Class I and II enzymes, in a miniaturized dose-ranging format (Supplementary Table 1).
- belinostat (chemical) down-regulates the activity of HDAC1 by chemical inhibition.
  Evidence (PMID 17868033; in vitro): Our findings suggest that hydroxamic acid-derived compounds such as TSA, NVP-LAQ824, panobinostat, ITF2357, vorinostat and belinostat act as potent pan-HDAC isoform inhibitors. A notable observation was the similarity between belinostat and vorinostat in the biochemical isoform assays; both compounds exhibit similar EC50 values in all but the HDAC8 assay.
  Evidence (PMID 20139990; in vitro): Collaboratively, we synthesized and assembled a panel of structurally-diverse small-molecule HDACi 1, 2, 7-20 that comprise most of the relevant literature-reported tool compounds and pharmaceutically developed clinical candidates (Supplementary Fig 3). We next conducted a high-throughput, precise profiling of HDACi potency against all Class I and II enzymes, in a miniaturized dose-ranging format (Supplementary Table 1).
- entinostat (chemical) down-regulates HDAC1 by chemical inhibition.
  Evidence (Other; Homo sapiens; Selleck)
- entinostat (chemical) down-regulates the activity of HDAC1 by chemical inhibition.
  Evidence (PMID 20139990; in vitro): Collaboratively, we synthesized and assembled a panel of structurally-diverse small-molecule HDACi 1, 2, 7-20 that comprise most of the relevant literature-reported tool compounds and pharmaceutically developed clinical candidates (Supplementary Fig 3). We next conducted a high-throughput, precise profiling of HDACi potency against all Class I and II enzymes, in a miniaturized dose-ranging format (Supplementary Table 1).
  Evidence (PMID 17868033; in vitro): Our findings suggest that hydroxamic acid-derived compounds such as TSA, NVP-LAQ824, panobinostat, ITF2357, vorinostat and belinostat act as potent pan-HDAC isoform inhibitors. A notable observation was the similarity between belinostat and vorinostat in the biochemical isoform assays; both compounds exhibit similar EC50 values in all but the HDAC8 assay.
- panobinostat (chemical) down-regulates the activity of HDAC1 by chemical inhibition.
  Evidence (PMID 17868033; in vitro): Our findings suggest that hydroxamic acid-derived compounds such as TSA, NVP-LAQ824, panobinostat, ITF2357, vorinostat and belinostat act as potent pan-HDAC isoform inhibitors. A notable observation was the similarity between belinostat and vorinostat in the biochemical isoform assays; both compounds exhibit similar EC50 values in all but the HDAC8 assay.
- romidepsin (chemical) down-regulates the activity of HDAC1 by chemical inhibition.
  Evidence (PMID 20139990; in vitro): Collaboratively, we synthesized and assembled a panel of structurally-diverse small-molecule HDACi 1, 2, 7-20 that comprise most of the relevant literature-reported tool compounds and pharmaceutically developed clinical candidates (Supplementary Fig 3). We next conducted a high-throughput, precise profiling of HDACi potency against all Class I and II enzymes, in a miniaturized dose-ranging format (Supplementary Table 1).
- tacedinaline (chemical) down-regulates the activity of HDAC1 by chemical inhibition.
  Evidence (PMID 20139990; in vitro): Collaboratively, we synthesized and assembled a panel of structurally-diverse small-molecule HDACi 1, 2, 7-20 that comprise most of the relevant literature-reported tool compounds and pharmaceutically developed clinical candidates (Supplementary Fig 3). We next conducted a high-throughput, precise profiling of HDACi potency against all Class I and II enzymes, in a miniaturized dose-ranging format (Supplementary Table 1).
- trichostatin A (chemical) down-regulates the activity of HDAC1 by chemical inhibition.
  Evidence (PMID 17868033; in vitro): Our findings suggest that hydroxamic acid-derived compounds such as TSA, NVP-LAQ824, panobinostat, ITF2357, vorinostat and belinostat act as potent pan-HDAC isoform inhibitors. A notable observation was the similarity between belinostat and vorinostat in the biochemical isoform assays; both compounds exhibit similar EC50 values in all but the HDAC8 assay.
  Evidence (PMID 20139990; in vitro): Collaboratively, we synthesized and assembled a panel of structurally-diverse small-molecule HDACi 1, 2, 7-20 that comprise most of the relevant literature-reported tool compounds and pharmaceutically developed clinical candidates (Supplementary Fig 3). We next conducted a high-throughput, precise profiling of HDACi potency against all Class I and II enzymes, in a miniaturized dose-ranging format (Supplementary Table 1).
- vorinostat (chemical) down-regulates the activity of HDAC1 by chemical inhibition.
  Evidence (PMID 20139990; in vitro): Collaboratively, we synthesized and assembled a panel of structurally-diverse small-molecule HDACi 1, 2, 7-20 that comprise most of the relevant literature-reported tool compounds and pharmaceutically developed clinical candidates (Supplementary Fig 3). We next conducted a high-throughput, precise profiling of HDACi potency against all Class I and II enzymes, in a miniaturized dose-ranging format (Supplementary Table 1).
  Evidence (PMID 17868033; in vitro): Our findings suggest that hydroxamic acid-derived compounds such as TSA, NVP-LAQ824, panobinostat, ITF2357, vorinostat and belinostat act as potent pan-HDAC isoform inhibitors. A notable observation was the similarity between belinostat and vorinostat in the biochemical isoform assays; both compounds exhibit similar EC50 values in all but the HDAC8 assay.
- CHFR (E3 ubiquitin-protein ligase CHFR) destabilizes HDAC1 by polyubiquitination.
  Evidence (PMID 19182791; Homo sapiens, HeLa cell): Histone deacetylase 1 (HDAC1), which represses transcription by deacetylating histones, was newly isolated as a Chfr-interacting protein. Chfr binds and downregulates HDAC1 by inducing its polyubiquitylation, both in vitro and in vivo. Together, these results suggest that the ubiquitin ligase activity of Chfr targets HDAC1 for degradation.
- PPARG (Peroxisome proliferator-activated receptor gamma) down-regulates HDAC1 by relocalization.
  Evidence (PMID 16431920; Homo sapiens): These data suggest that c/ebp beta activates a single unified pathway of adipogenesis involving its stimulation of ppargamma expression, which then activates c/ebp alpha expression by dislodging hdac1 from the promoter for degradation in the proteasome
- PYHIN1 (Pyrin and HIN domain-containing protein 1) represses the expression of HDAC1 by transcriptional regulation (indirect).
  Evidence (PMID 18247378; Homo sapiens, MDA-MB-468 cell): We found that maspin is selectively upregulated in IFIXα-expressing cells and involved in anti-invasive activity of IFIXα. We also present evidence indicating that IFIXα downregulates histone deacetylase 1 (HDAC1), which is possibly involved in the silencing of the maspin gene in human breast cancer cells. To confirm these results, we performed a luciferase assay using a maspin-promoter-luciferase plasmid. The results showed that HDAC1 overexpression suppressed the activity of the maspin promoter (Figure 3C). Therefore, our results suggest that IFIXα enhances maspin expression through the downregulation of HDAC1.
- MDM2 (E3 ubiquitin-protein ligase Mdm2) destabilizes HDAC1 by ubiquitination at Lys74 (YHSDDYIkFLRSIRP).
  Evidence (PMID 26832969; Homo sapiens): MDM2 induces ubiquitination of HDAC1 in VSMCs. Under calcification inducing conditions, proteasomal degradation of HDAC1 precedes VC and it is mediated by MDM2 E3 ubiquitin ligase that initiates HDAC1 K74 ubiquitination.